Key Role of the WNT/Beta-Catenin Pathway in Metabolic Reprogramming in Cancers under Normoxic Conditions
The Key Role of the WNT/β-Catenin Pathway in Metabolic Reprogramming in Cancers under Normoxic Conditions. Alexandre Vallée, et al. Cancers (Basel). 2021 Nov;13(21):5557. PMC8582658, F6

Interaction between the WNT/β-catenin pathway and the Hippo pathway. Crosstalk between the YAP/TAZ and TGF-β pathways is observed. TAZ interacts with Smad2/Smad3 [] to induce the nuclear transfer of Smad2/3 and then to transcribe the PAI-1 and Smad target genes. In the cytosol, TAZ is bound to the WNT/β-catenin signaling by a TAZ/β-catenin complex []. WNT stimulation is associated with the inhibition of the β-catenin destruction complex, resulting in cytosolic β-catenin accumulation and its nuclear translocation for stimulating the different WNT targets. Following WNT activation, TAZ decreases the DSH phosphorylation and liberates it from the destruction complex. The destruction complex is destroyed because YAP and TAZ dissociate from the complex. Following TGF-β1 stimulation, AXIN leads to the enhancement of the tail-phosphorylation of Smad2/3. The stimulated Smad2/3-Smad4 complex interacts with TAZ and YAP and translocates to the nucleus for the stimulation of the Smad targets. TGF-β1 leads to Smad2/3 and PI3K/Akt signaling overactivation. The nuclear translocation of β-catenin blocks the degradation of TAZ. This relationship of TAZ with the WNT/β-catenin pathway is independent of its role as a mediator of the Hippo pathway. When WNT/β-catenin signaling activity is decreased, the cytoplasmic YAP/TAZ specifically interacts with AXIN [].

Possible Homo sapiens genes, matched automatically to the figure's text: LRP6, LRP5, APC, CTNNB1
Possible Mus musculus genes, matched automatically to the figure's text: Smad2, Smad3, Smad4, Lrp6, Lrp5, Apc, Ctnnb1
